YNCF0014C (SGD:S000006620)
GO-CAM causal activity model. Organism: Saccharomyces cerevisiae S288C.

Annotated activities:
- YNCF0014C acts in mitochondrial translation [mutant phenotype: PMID 17560369]
- YNCF0014C acts in translational elongation [curator inference: PMID 9023104]
- YNCF0014C has triplet codon-amino acid adaptor activity [match to sequence model: PMID 9023104]
Other statements:
- YNCF0014C (located in cytosol) [direct assay: PMID 8915539]
- YNCF0014C (located in mitochondrion) [direct assay: PMID 8915539]